Phosphoribosylformylglycinamidine synthase subunit PurL (gene PURL, UniProt Q2NEB6, HMDBP13460); also called FGAM synthase, Formylglycinamide ribonucleotide amidotransferase subunit II, Glutamine amidotransferase PurL, Phosphoribosylformylglycinamidine synthase subunit II, FGAR amidotransferase II, FGAR-AT II

Organism: Methanosphaera stadtmanae DSM 3091
EC: 6.3.5.3
Specific function: Part of the phosphoribosylformylglycinamidine synthase complex involved in the purines biosynthetic pathway. Catalyzes the ATP-dependent conversion of formylglycinamide ribonucleotide (FGAR) and glutamine to yield formylglycinamidine ribonucleotide (FGAM) and glutamate. The FGAM synthase complex is composed of three subunits. PurQ produces an ammonia molecule by converting glutamine to glutamate. PurL transfers the ammonia molecule to FGAR to form FGAM in an ATP-dependent manner. PurS interacts with PurQ and PurL and is thought to assist in the transfer of the ammonia molecule from PurQ to PurL.
Domains: AIRS (PF00586), AIRS_C (PF02769), FGAR-AT_linker (PF18072)

Pathways:
Biosynthesis of secondary metabolites (map01110); IMP biosynthesis via de novo pathway; Purine metabolism (map00230)

Associated metabolites:
Acetamidine

Gene Ontology:
Biological process: 'de novo' IMP biosynthetic process
Cellular component: cytoplasm
Molecular function: magnesium ion binding; ATP binding; phosphoribosylformylglycinamidine synthase activity

References:
PMID 16385054